Relations of Homo sapiens TLE3 in Comparative Toxicogenomics Database, through Pathway Commons
Gene-to-gene relations here were derived automatically, often by joining two papers through a shared chemical. They need not mean that one gene acts on the other.

TLE3 has its expression controlled by INS [PMID 28628672]; NOG [PMID 27188386].
TLE3 is affected by 17beta-hydroxy-17-methylestra-4,9,11-trien-3-one [PMID 17220478]; 2,2',4,4'-Tetrabromodiphenyl ether [PMID 31675489]; 2,4,6-tribromophenol [PMID 31675489]; 3-isobutyl-1-methyl-7H-xanthine [PMID 28628672]; Arsenic [PMID 25304211]; FR900359 [PMID 37730182]; Resveratrol [PMID 23557933]; acrolein [PMID 32699268]; acrylamide [PMID 32763439]; aflatoxin B1 [PMID 27153756, 30157460]; all-trans-retinoic acid [PMID 20488242, 33167477]; alpha-pinene [PMID 32699268]; atrazine [PMID 18585445]; benzo[a]pyrene [PMID 19770486, 20064835, 34015484]; benzo[a]pyrene diol epoxide I [PMID 20018196]; benzo[e]pyrene [PMID 30157460]; bis(2-ethylhexyl) phthalate [PMID 31163220]; bisphenol A [PMID 28628672, 31675489]; cadmium atom [PMID 35301059]; caffeine [PMID 35688186]; carmustine [PMID 15980968]; cisplatin [PMID 27392435]; cobalt dichloride [PMID 19376846]; copper(II) sulfate [PMID 19549813]; coumarin [PMID 35688186].
TLE3 is affected by cyclosporin A [PMID 25562108]; dexamethasone [PMID 28628672]; dicrotophos [PMID 28302478]; dorsomorphin [PMID 27188386]; doxorubicin [PMID 29803840]; indometacin [PMID 28628672]; leflunomide [PMID 28988120]; methapyrilene [PMID 30157460]; nickel atom [PMID 25583101]; nickel dichloride [PMID 17312168]; ozone [PMID 32699268, 35430440]; paracetamol [PMID 21420995]; phenylmercury acetate [PMID 26272509, 27188386]; quercetin [PMID 35688186]; sodium arsenite [PMID 34032870]; sunitinib [PMID 31533062]; tert-butyl hydroperoxide [PMID 15336504]; urethane [PMID 28818685]; valproic acid [PMID 23665938, 28001369, 29154799]; volatile organic compound [PMID 32699268].
TLE3 is in a complex with NDRG1.